Reactions and enzymes of one metabolic pathway
- cysteine lyase (EC 4.4.1.10): L-cysteine + sulfite = L-cysteate + hydrogen sulfide
   note: natural substrates
   ids: KEGG R00901; MetaCyc CYSTEINE-LYASE-RXN; BRENDA BR3436
- cystathionine beta-synthase (EC 4.2.1.22) [Homo sapiens CBS; Mus musculus Cbs; Saccharomyces cerevisiae S288C CYS4]; cysteine synthase (EC 2.5.1.47) [Saccharomyces cerevisiae S288C MET17, MCY1, HSU1; Escherichia coli K-12 cysK, cysM; Arabidopsis thaliana DES1, CYSC1, CYSD1, CYSD2, OASA1, OASC, OASB; Bacillus subtilis subsp. subtilis str. 168 cysK, ytkP]; O-acetylhomoserine aminocarboxypropyltransferase (EC 2.5.1.49) [Saccharomyces cerevisiae S288C MET17, HSU1]: L-Serine + HS- = Cysteine + OH-
   note: natural substrates
   ids: KEGG R00891; MetaCyc RXN-19038; SABIO-RK 1214; BRENDA BS1928
- L-cysteate decarboxylase (EC 4.1.1.122); glutamate decarboxylase (EC 4.1.1.15) [Homo sapiens GAD1, GAD2; Mus musculus Gad1, Gad2; Saccharomyces cerevisiae S288C GAD1; Escherichia coli K-12 gadA, gadB; Arabidopsis thaliana GAD1, GAD2, GAD3, GAD4, GAD5]; sulfinoalanine decarboxylase (EC 4.1.1.29) [Homo sapiens CSAD, GADL1; Mus musculus Csad, Gadl1]: L-cysteate = taurine + CO2
   note: natural substrates
   ids: KEGG R01682; MetaCyc CYSTAUR-RXN; BRENDA BR53477
Gene names in square brackets are Swiss-Prot proteins with that EC number.

Pathway: taurine biosynthesis III (MetaCyc pathway; reactions matched in BKMS-react)